Regulated operon: ycnL
Organism: Bacillus subtilis 168
Source: DBTBS 4.1

Genes
Genes Synonyms Direction Genome position Function COG ID
ycnL
+ 449198..449551

 

Operon evidence: Northern blotting (0.35 kb transcript)
Reference: BSORF

Promoters

No Data

Terminator

Terminator sequence Absolute position Position from stop codon Free energy [kcal/mol] Downstream of
GAAAAGGCTCCTGAAACCAGGAGCCTTTTTATTTTTAAAA
     >>>>>>>>    <<<<<<<<
449543..449562
-8..11
-16.2
ycnL
